Relations of Homo sapiens ENTPD6 in Recon X, through Pathway Commons
Pathway Commons derived these pairs by rule from the database's reactions. Any PMIDs belong to those reactions, and may not test the pair.

ENTPD6 catalyses a step that follows the step catalysed by SLC5A1 [PMID 2490366, 8063771, 8955160, 9676430, 11024018, 11034615 and 1 more].
ENTPD6 catalyses a step that precedes the step catalysed by NT5C [PMID 692402, 6778226, 8955160, 9676430]; NT5C2 [PMID 692402, 6778226, 8955160, 9676430]; NT5C3A [PMID 692402, 6778226, 8955160, 9676430]; NT5M [PMID 692402, 6778226, 8955160, 9676430]; RBAK [PMID 692402, 6778226, 8955160, 9676430]; RDH14 [PMID 692402, 6778226, 8955160, 9676430].
ENTPD6 controls consumption of ADP [PMID 8955160, 9676430]; ATP(4-) [PMID 8955160, 9676430]; water [PMID 8955160, 9676430].
ENTPD6 controls production of adenosine 5'-monophosphate [PMID 8955160, 9676430].